# TINF2
Organism: Homo sapiens
Identifier: Q9BSI4
Protein name: TERF1-interacting nuclear factor 2

Regulation collected from pathway and interaction resources:
1. ACD (Adrenocortical dysplasia protein homolog) activates TINF2 [HINT, HPRD, HuRI, IntAct, Lit-BM-17, SPIKE, Wang; PMID 15231715, 16880378, 25910212, 26496610, 29160297, 33961781, 15181449, 21044950, 25416956, 31515488, 15383534, 16713569]
2. CSNK2A1 (Casein kinase II subunit alpha) acts on TINF2 [PhosphoSite; PMID 29581185]
3. NSMCE2 (E3 SUMO-protein ligase NSE2) activates TINF2 [SPIKE; PMID 19308705]
4. RPS6KA3 (Ribosomal protein S6 kinase alpha-3) acts on TINF2 [HPRD, PhosphoSite, REACH, RLIMS-P, SIGNOR, Sparser, iPTMnet, phosphoELM; PMID 23977114]
5. SP1 (Transcription factor Sp1) induces transcription of TINF2 [ENCODE-proximal, ExTRI, RegNetwork, SIGNOR, TRED, TRRUST, DoRothEA confidence A; PMID 21731707, 9399940]
6. NR3C1 (Glucocorticoid receptor) induces transcription of TINF2 [ENCODE-proximal, ExTRI, NTNU.Curated; PMID 23342266]
7. Phosphorylation at Ser295 by RPS6KA3 [HPRD, PhosphoSite, REACH, RLIMS-P, SIGNOR, Sparser, phosphoELM; PMID 23977114]
8. Phosphorylation at Ser330 by RPS6KA3 [PhosphoSite, REACH, RLIMS-P, SIGNOR, Sparser; PMID 23977114]
9. Phosphorylation at Ser396 by CSNK2A1 [PhosphoSite]
10. Binding partners, no direction known: POT1 [HINT, IntAct, Lit-BM-17, SPIKE; PMID 15316005, 26496610, 33961781, 35271311, 21044950, 12768206, 15181449, 15231715, 15383534, 20811636, 17145710]; TERF1 [HINT, HPRD, IntAct, LMPID, Lit-BM-17, SPIKE; PMID 10581025, 11701125, 15316005, 15383534, 16880378, 17589526, 18202258, 19487455, 26496610, 33961781, 16169070, 21044950, 25416956, 15133513, 15181449, 20811636, 26186194]; TERF2 [DIP, HINT, HPRD, IntAct, Lit-BM-17, SPIKE; PMID 16880378, 19287395, 15316005, 15383534, 18202258, 26496610, 29160297, 33961781, 35271311, 15292264, 21044950, 15181449, 20811636, 23307557, 17145710]; TERF2IP [HINT, SPIKE; PMID 15383534, 16880378, 19287395, 26496610, 33961781, 17145710]

Intercellular roles and location: intracellular